Organism: Rattus norvegicus
Source: miRTarBase
Content: experimentally tested microRNA to target interactions; genes are those of the organism named

Repressed targets with strong evidence (1):
- Cthrc1 (collagen triple helix repeat containing 1): Immunohistochemistry, Luciferase reporter assay, qRT-PCR, Western blot (site AUACGUUUACA-GACCAAAG); PMID 24413174

microRNA: hsa-miR-9-5p
